# GPAA1, glycosylphosphatidylinositol anchor attachment 1 (Homo sapiens)

Lipid-related gene in the LIPID MAPS Proteome Database (LMP001389). Gene ID 8733. UniProt O43292.

Synonyms: GAA1; hGAA1
Map Location: 8q24.3
Summary: Posttranslational glycosylphosphatidylinositol (GPI) anchor attachment serves as a general mechanism for linking proteins to the cell surface membrane. The protein encoded by this gene presumably functions in GPI anchoring at the GPI transfer step. The mRNA transcript is ubiquitously expressed in both fetal and adult tissues. The anchor attachment protein 1 contains an N-terminal signal sequence, 1 cAMP- and cGMP-dependent protein kinase phosphorylation site, 1 leucine zipper pattern, 2 potential N-glycosylation sites, and 8 putative transmembrane domains. [provided by RefSeq, Jul 2008]
Function: Essential for GPI-anchoring of precursor proteins but not for GPI synthesis. Acts before or during formation of the carbonyl intermediate.
Pathway: Glycolipid biosynthesis; glycosylphosphatidylinositol- anchor biosynthesis.
Subcellular Location: Endoplasmic reticulum membrane ; Multi-pass membrane protein .
Subunit: Forms a complex with PIGK/GPI8, PIGT, PIGU and PIGS.
Tissue Specificity: Ubiquitously expressed in fetal and adult tissues. Expressed at higher levels in fetal tissues than adult tissues.
KEGG pathways: Glycosylphosphatidylinositol(GPI)-anchor biosynthesis; Metabolic pathways
Reactome pathways: Attachment of GPI anchor to uPAR
GO function: tubulin binding (NAS)
GO process: attachment of GPI anchor to protein (NAS); cellular protein metabolic process (TAS); C-terminal protein lipidation (TAS); post-translational protein modification (TAS); protein complex assembly (NAS); protein retention in ER lumen (NAS)
GO component: endoplasmic reticulum membrane (TAS); GPI-anchor transamidase complex (TAS); membrane (IDA)
Domains: Gaa1-like, GPI transamidase component; Glycosylphosphatidylinositol:protein transamidase complex, GAA1 component